LTN1 (listerin E3 ubiquitin protein ligase 1)
Signalling relations curated in SPIKE. Organism: Homo sapiens.

- Interacts with: UBE2D2 (Y2H) [PMID 19690564]; PTP4A3 (Y2H) [PMID 17145710, 17353931]